Organism: Homo sapiens

Regulation collected from pathway and interaction resources:
1. [this gene product] ([this gene product]) acts on [this gene product] [ICELLNET; PMID 17618280, 28968187]
2. Signalling regulators without a cited paper, each acts on [this gene product]: DAG1 [CellPhoneDB]
3. CTCF (Transcriptional repressor CTCF) represses transcription of [this gene product] [ExTRI, NTNU.Curated, PAZAR, TRRUST, DoRothEA confidence A; PMID 25113559]
4. REST (RE1-silencing transcription factor) represses transcription of [this gene product] [ENCODE-proximal, ExTRI, NTNU.Curated, ReMap, DoRothEA confidence D; PMID 25113559]
5. Binding partners, no direction known: ABL1 [DOMINO, SPIKE; PMID 17474147]; CLUH [HPRD, SPIKE; PMID 12421765, 17145710]; DST [HPRD, SPIKE; PMID 12421765, 17145710]; FYN [DOMINO, SPIKE; PMID 17474147]; NCK1 [DOMINO, SPIKE; PMID 17474147]; SCAPER [HPRD, SPIKE; PMID 12421765, 17145710]; SGSM2 [HPRD, SPIKE; PMID 16169070]; SPTBN2 [HPRD, SPIKE; PMID 12421765, 17145710]; SPTBN4 [HPRD, SPIKE; PMID 12421765, 17145710]; SWAP70 [HPRD, SPIKE; PMID 12421765]; TRIP12 [HPRD, SPIKE; PMID 12421765, 17145710]; TSPYL4 [HPRD, SPIKE; PMID 12421765, 17145710]

Intercellular roles and location: adhesion, cell adhesion, cell surface, extracellular, ligand, matrix adhesion, plasma membrane, plasma membrane transmembrane, receptor, transmembrane

Target: CELSR3
Identifier: Q9NYQ7
Protein name: Cadherin EGF LAG seven-pass G-type receptor 3